Ortholog: sestrin 2
KEGG ortholog K20394
Symbol: SESN2

Pathways
p53 signaling pathway (map04115)
mTOR signaling pathway (map04150)
Longevity regulating pathway (map04211)

Genes in model organisms
Homo sapiens (human): SESN2
Mus musculus (house mouse): Sesn2
Rattus norvegicus (rat): Sesn2
Danio rerio (zebrafish): sesn2

Cross-references
GO: 0070728

References
Budanov AV et al. Identification of a novel stress-responsive gene Hi95 involved in regulation of cell viability. Oncogene 21:6017-31 (2002) doi:10.1038/sj.onc.1205877
